Protein: Scn2a (sodium voltage-gated channel alpha subunit 2)
Species: Rattus norvegicus
Database: PhosphoSitePlus regulatory sites
Protein type: Channel, sodium; Membrane protein, integral; Membrane protein, multi-pass
UniProt: P04775

Modified sites with a known effect (13):
- Y66 phosphorylation: GKSLPFIyGDIPPEM | function: molecular association, regulation; activity, inhibited | protein binding: Fyn (induced) | PMID 17959797
- S554 phosphorylation: TYEKRFSsPHQSLLS | function: activity, inhibited | PMID 12359152
- S573 phosphorylation: LFSPRRNsRASLFNF | domain Na_trans_cytopl | function: activity, inhibited | note: reduces peak Na(+) current. | PMID 12359152; 9236220; 9295379
- S576 phosphorylation: PRRNSRAsLFNFKGR | domain Na_trans_cytopl | function: activity, induced | PMID 12359152
- S687 phosphorylation: EIRKRRSsSYHVSMD | domain Na_trans_cytopl | function: activity, induced | PMID 12359152
- Y730 phosphorylation: QKCPPCWyKFANMCL | function: activity, inhibited | PMID 17959797
- S1112 phosphorylation: VPIALGEsDFENLNT | domain Na_trans_assoc | function: intracellular localization | note: regulates SCN2A accumulation at the axonal initial segment (AIS) and interaction with ankyrin G | PMID 19064667
- S1124 phosphorylation: LNTEEFSsESDMEES | domain Na_trans_assoc | function: intracellular localization | note: regulates SCN2A accumulation at the axonal initial segment (AIS) and interaction with ankyrin G | PMID 19064667
- S1126 phosphorylation: TEEFSSEsDMEESKE | domain Na_trans_assoc | function: intracellular localization | note: regulates SCN2A accumulation at the axonal initial segment (AIS) and interaction with ankyrin G | PMID 19064667
- Y1497 phosphorylation: MTEEQKKyYNAMKKL | function: activity, inhibited | PMID 17959797
- Y1498 phosphorylation: TEEQKKYyNAMKKLG | function: activity, inhibited | PMID 17959797
- S1506 phosphorylation: NAMKKLGsKKPQKPI | function: activity, inhibited | PMID 12359152
- Y1893 phosphorylation: SNPSKVSyEPITTTL | function: molecular association, regulation; activity, inhibited | protein binding: Fyn (induced) | PMID 17959797
